Drug: Resorcinol monoacetate (USP)
KEGG drug D02393
Also called: Euresol (TN)

[Properties]
  Formula: C8H8O3
  Exact mass: 152.0473
  Mol weight: 152.15

[Efficacy]
  Antiseborrheic, Keratolytic

[Classification]
  Anatomical Therapeutic Chemical (ATC) classification > D DERMATOLOGICALS > D10 ANTI-ACNE PREPARATIONS > D10A ANTI-ACNE PREPARATIONS FOR TOPICAL USE > D10AX Other anti-acne preparations for topical use > D10AX02 Resorcinol
  Anatomical Therapeutic Chemical (ATC) classification > S SENSORY ORGANS > S01 OPHTHALMOLOGICALS > S01A ANTIINFECTIVES > S01AX Other antiinfectives > S01AX06 Resorcinol

[Comment]
  Same as: C12064
  ATC code: D10AX02 S01AX06
  Chemical structure group: DG00438
  Product (DG00438): D00133<JP>

[Cross-references]
  CAS: 102-29-4
  PubChem: 7849452
  ChEBI: 29672
  LigandBox: D02393
  NIKKAJI: J5.006G
